Kim2021 - Development of a Genome-Scale Metabolic Model and Phenome Analysis of the Probiotic Escherichia coli Strain Nissle 1917 (BioModels BIOMD0000001062): Tetracycline biosynthesis
Organism: Escherichia coli
1 reaction and 4 genes.
The model assigns no subsystems; reactions are grouped by the KEGG pathway of their KEGG reaction, so a group may be only a fragment of its pathway.

reaction | equation | compartment | EC | gene rule | PMID
ACCOAC: Acetyl-CoA carboxylase | Acetyl-CoA + ATP + Bicarbonate => Malonyl CoA + ADP + H+ + Phosphate | cytosol | 6.4.1.2 | accD [ECOLIN_RS13425] and accB [ECOLIN_RS18660] and accC [ECOLIN_RS26055] and accA [ECOLIN_RS01005] | -

Genes: accD, accB, accC, accA